Automatic matches of the figure's words to Homo sapiens gene names (unchecked): TPM2, TPM1, NPPA

Caption: NPPA-triggered signaling pathway works together with the calcium signaling pathway to modulate contractility and remodeling of the myocardium.
Paper: Astragaloside IV promotes pharmacological effect of Descurainia sophia seeds on isoproterenol-induced cardiomyopathy in rats by synergistically modulating the myosin motor. Xingkai Liu, et al. Front Pharmacol. 2022;13:939483. PMC9403516, F8
Pathway figure: Astragaloside IV promotes pharmacological effect of Descurainia sophia seeds on isoproterenol-induced cardiomyopathy in rats by synergistically modulating the myosin motor
